A lipid-related gene of Rattus norvegicus (LIPID MAPS Proteome Database).

Summary: catalyzes the synthesis of gangliosides GD1b, GM1, and asialo-GM1 (GA1); may mediate the formation and differentiation of brain tissues [RGD, Feb 2006]
KEGG pathways: Glycosphingolipid biosynthesis - ganglio series; Metabolic pathways; Other types of O-glycan biosynthesis
GO function: galactosyltransferase activity (IEA)
GO process: protein glycosylation (IEA)
GO component: Golgi apparatus (IEA); integral component of membrane (IEA)
Domains: Glycosyl transferase, family 31

The entry described above is B3galt4, UDP-Gal:betaGlcNAc beta 1,3-galactosyltransferase, polypeptide 4 (Rattus norvegicus).